Torres2019 - Contextualized P. pastoris GSMM under glucose growth and various oxygenation levels (BioModels MODEL1910040001): Methionine metabolism
Organism: Komagataella pastoris
5 reactions and 2 genes.

reaction | equation | compartment | EC | gene rule | PMID
O-succinylhomoserine lyase (elimination), reversible | H+ + Ammonium + Succinate + 2-Oxobutanoate → H2O + O-Succinyl-L-homoserine | cytosol | 4.2.99.9 | - | -
O-acetylhomoserine (thiol)-lyase | Hydrogen sulfide + O-Acetyl-L-homoserine → H+ + L-Homocysteine + Acetate | cytosol | 2.5.1.49 | COBRAProtein124 [PAS_chr4_0330] | -
homoserine O-trans-acetylase | Acetyl-CoA + L-Homoserine ⇌ CoA + O-Acetyl-L-homoserine | mitochondria | 2.3.1.31 | COBRAProtein410 [PAS_chr2-1_0383] | -
methylthioadenosine nucleosidase | H2O + 5-Methylthioadenosine → Adenine + 5-Methylthio-D-ribose | cytosol | 3.2.2.9 | - | -
5-methylthioribose kinase | ATP + 5-Methylthio-D-ribose → H+ + ADP + 5-Methylthio-5-deoxy-D-ribose 1-phosphate | cytosol | 2.7.1.100 | - | -

Genes: COBRAProtein124, COBRAProtein410